Abcg1, ATP-binding cassette, subfamily G (WHITE), member 1 (Rattus norvegicus)
============================================================

Lipid-related gene in the LIPID MAPS Proteome Database (LMP012826). Gene ID 85264. UniProt Q9EPG9.

Synonyms: Abc8;
Alternate names: ATP-binding cassette sub-family G member 1; ATP-binding cassette, sub-family G (WHITE), member 1;
Map Location: 20p12
Summary: ATP-binding cassette (ABC) half-transporter that facilitates the efflux of excess cholesterol from macrophages and may play an important role in cholesterol homeostasis [RGD, Feb 2006]
Similarity: Belongs to the ABC transporter superfamily
KEGG pathways: ABC transporters
GO function: ATPase activity (IEA); ATP binding (IEA)
GO process: cholesterol transport (TAS)
GO component: integral component of membrane (IEA)
Domains: AAA+ ATPase domain; ABC transporter, G1; ABC transporter, conserved site; ABC-2 type transporter; ABC_transporter-like; P-loop containing nucleoside triphosphate hydrolase; Pigment precursor permease